6 reactions in ModelSEED biochemistry, ordered through shared intermediates.

1. Oleate <=> 2 H+ + 18:2delta9cis,12trans
  RXN-8392.c, rxn24889; dG'0 2.0 +/- 0.5 kcal/mol (eQuilibrator)
2. 18:2delta9cis,12trans => 9-hydroxy-18:2delta10trans,12trans
  RXN-8393.c, rxn24890
3. H+ + cis-octadec-9-enoyl-coa + Lipids <=> CoA + Oleoyl-groups
  RXN-9670.c, rxn25761
4. O2 + 2 H+ + 2 FERROCYTOCHROME-B5 + Oleoyl-groups <=> 2 H2O + 2 FERRICYTOCHROME-B5 + CPD-17285
  unnamed reaction, rxn42112; EC 1.14.19.34
5. O2 + Donor-H2 + CPD-17285 <=> H2O + Acceptor + CPD-17286
  unnamed reaction, rxn47980
6. H+ + RH + cis-octadec-9-enoyl-coa <=> CoA + Oleoyl-groups
  unnamed reaction, rxn48292

Name of this MetaCyc pathway: dimorphecolate biosynthesis
Classes: Conjugated Fatty Acid Biosynthesis; Polyunsaturated Fatty Acid Biosynthesis; Unsaturated Fatty Acid Biosynthesis; Fatty Acid Biosynthesis; Fatty Acid and Lipid Biosynthesis